Purine nucleoside salvage in Methanocaldococcus jannaschii (strain ATCC 43067 / DSM 2661 / JAL-1 / JCM 10045 / NBRC 100440) (Methanococcus jannaschii)

Class: Purine metabolism

Member: Probable S-methyl-5'-thioinosine phosphorylase, gene MJ0060, UniProt Q60367, EC 2.4.2.44
  S-methyl-5'-thioinosine + phosphate => 5-(methylsulfanyl)-alpha-D-ribose 1-phosphate + hypoxanthine [RHEA:30643]
  Function: Catalyzes the phosphorolytic cleavage of S-methyl-5'-thioinosine (MTI) to hypoxanthine and 5-methylthioribose-1-phosphate. Involved in the breakdown of S-methyl-5'-thioadenosine (MTA), a major by-product of polyamine biosynthesis. Catabolism of (MTA) occurs via deamination to MTI and phosphorolysis to hypoxanthine.
  Evidence for the pathway: by sequence model
